The TLR9-Notch ligand (dll4) on Mycobacterium-dependent granuloma formation
The linkage of innate and adaptive immune response during granulomatous development. Toshihiro Ito, et al. Front Immunol. 2013;4:10. PMC3560376, F2

Schematic representation of the TLR9-Notch ligand (dll4) on Mycobacterium-dependent granuloma formation. Myeloid DCs (mDCs) play an important role in inducing the differentiation of Th17 cells through the TLR9 effector pathway that upregulates the Notch ligand dll4. In vivo granuloma formation induced by BCG/Mycobacterium Ag demonstrates larger granuloma formation in TLR9-knockout mice (TLR9−/−) with decreased numbers of Th17 cells (CCR6+) and mDCs in the lungs when compared with lung granulomas from WT mice. Further, TLR9−/− mice showed an increase in IL-10 with a concomitant decrease in Th17 cell-related cytokines (IL-17, IL-6, IL-21, IL-23, and TNF-α) and a decrease in the levels of the chemokines CCL20 and CCL22, important for DC migration, compared with levels in WT mice. The decreased expression of dll4 and the perturbation of the indicated cytokine and chemokine expression levels led to the abrogation of the Th17 phenotype in the Anti-Dll4 Ab treated mice with the concomitant increase in granuloma size. Accompanying these phenomena, there was a decrease in Th17 cells and mDCs in the lungs of Anti-Dll4 Ab treated mice and an increase in lung macrophages.

Text mining of the figure suggests these Homo sapiens genes: TLR9, MYD88, TH, DLL4, CCR6, CCL20, CCL22
